Automatic matches of the figure's words to Homo sapiens gene names (unchecked): HK2, GFPT1, GCK, GPI, OGT

Caption: Selected glucose metabolic genes and their potential roles in tumor development. PPP: pentose phosphate pathway. Hexokinases (HK) 2 and GCK/HK4 phosphorylate glucose to produce glucose-6-phosphate (Glucose-6P), the first step in most glucose metabolism pathways including glycolysis . GPI (phosphoglucose isomerase) catalyzes the reversible isomerization of Glucose-6P and fructose-6P, and guide the glucose flow to the pentose phosphate pathway (PPP) . GPI also functions as an autocrine motility factor (AMF), secreted from the tumor cells to promote progression . GFPT1 is the first and rate-limiting enzyme of the hexosamine biosynthesis pathway (HBP) and controls the flux of glucose into the hexosamine pathway. OGT is a glycosyltransferase that catalyzes the addition of a single N-acetylglucosamine in O-glycosidic linkage to serine or threonine residues. O-linked glycosylation plays a role in controlling gene expression, fuel metabolism, cell growth, differentiation, and cytoskeleton organization .
Paper: Glucose metabolism Gene Polymorphisms and Clinical Outcome in Pancreatic Cancer. Xiaoqun Dong, et al. Cancer. ;117(3):480-491. PMC3961843, F1
Pathway figure: Selected glucose metabolic genes and their potential roles in tumor development
